Pathway: L-methionine biosynthesis via salvage pathway
Organism: Staphylococcus aureus (strain NCTC 8325 / PS 47)

Class: Amino-acid biosynthesis

Sub-pathway: S-methyl-5-thio-alpha-D-ribose 1-phosphate from S-methyl-5'-thioadenosine (hydrolase route)
Step 1 of 2: 5'-methylthioadenosine/S-adenosylhomocysteine nucleosidase, gene mtnN (SAOUHSC_01702), UniProt Q2FXX8, EC 3.2.2.9
  S-adenosyl-L-homocysteine + H2O = S-(5-deoxy-D-ribos-5-yl)-L-homocysteine + adenine [RHEA:17805]
  S-methyl-5'-thioadenosine + H2O = 5-(methylsulfanyl)-D-ribose + adenine [RHEA:13617]
  5'-deoxyadenosine + H2O => 5-deoxy-D-ribose + adenine [RHEA:29859]
  Evidence for the pathway: by sequence model
